Operon: alr
Organism: Escherichia coli K-12 MG1655
Source: RegulonDB 14.5
Location: 4265782-4266861, forward strand
Promoter sequences: the transcription start is the capital letter

Genes in order:
1. alr (b4053): alanine racemase 1

Transcription units:
- alr, from promoter alrp1, start -193 from alr, sequence ggctctatcgagcaggatgcggacttgatcatgtttatctatcgtgatgaggtgtatcacGaaaacagtgatttaaaaggc. Weak evidence.
- alr, from promoter alrp2, start -130 from alr, sequence aacagtgatttaaaaggcatcgcggaaattattatcggtaaacaacgtaacggcccaatcGggacggtacgcctgaccttt. Weak evidence.
